MGAT4B (mannosyl (alpha-1,3-)-glycoprotein beta-1,4-N-acetylglucosaminyltransferase, isozyme B)
Signalling relations curated in SPIKE. Organism: Homo sapiens.

- Interacts with: LRSAM1 (IP) [PMID 16169070, 16713569]